2-amino-3-carboxymuconate semialdehyde degradation to 2-hydroxypentadienoate (MetaCyc pathway)

6 reactions in ModelSEED biochemistry, ordered through shared intermediates.

1. H+ + 2-Amino-3-carboxymuconate semialdehyde => CO2 + 2-Aminomuconate semialdehyde
  2-Amino-3-carboxymuconate semialdehyde carboxy-lyase, rxn03003; EC 4.1.1.45
2. H2O + NAD + 2-Aminomuconate semialdehyde => NADH + 2 H+ + o-Aminomuconate
  2-Aminomuconate semialdehyde:NAD+ 6-oxidoreductase, rxn02744; EC 1.2.1.32; dG'0 -8.5 +/- 0.4 kcal/mol (eQuilibrator)
3. H2O + o-Aminomuconate => NH3 + (2Z)-5-oxohex-2-enedioate
  2-aminomuconate aminohydrolase, rxn18182; EC 3.5.99.5; dG'0 -6.6 +/- 0.6 kcal/mol (eQuilibrator)
4. H+ + (2Z)-5-oxohex-2-enedioate => CO2 + 2-keto-4-pentenoate
  4-oxalocrotonate carboxy-lyase, rxn18926; EC 4.1.1.77
5. H2O + o-Aminomuconate => NH3 + (3E)-2-oxohex-3-enedioate
  unnamed reaction, rxn42805; EC 3.5.99.5; dG'0 -6.6 +/- 0.6 kcal/mol (eQuilibrator)
6. H+ + (3E)-2-oxohex-3-enedioate => CO2 + (2Z)-2-hydroxypenta-2,4-dienoate
  unnamed reaction, rxn48231

Classes: 2-Nitrobenzoate Degradation; Nitrobenzoate Degradation; L-tryptophan Degradation; Nitroaromatic Compound Degradation; Carboxylate Degradation; Proteinogenic Amino Acid Degradation; Amino Acid Degradation; Aromatic Compound Degradation; Degradation/Utilization/Assimilation

Contained in: 2-nitrobenzoate degradation I; L-tryptophan degradation IX; L-tryptophan degradation XII (Geobacillus)